Simplified version of the KEGG (Kyoto Encyclopedia of Genes and Genomes) axon guidance pathway with a focus on repulsion
Four Decades of Inquiry Into the Genetic Bases of Specific Reading Disability. Pavel Dobrynin, et al. J Speech Lang Hear Res. 2025 Nov;68(11). PMC12926963, F6

Simplified version of the KEGG (Kyoto Encyclopedia of Genes and Genomes) axon guidance pathway with a focus on repulsion. Genes from the specific reading disability list are marked in red. MAPK = mitogen-activated protein kinase

Candidate Homo sapiens genes, from OCR of the figure and alias matching: FYN, CDC42, RHOA, CXCR4, CXCL12, ROBO2, SLIT1, SLIT2, ROBO1, ROBO3, RHOD, SEMA3A, FES, NRP1, CDK5, GSK3B, L1CAM, SEMA4D, RND1, SEMA7A, ITGB1, BMP7, GDF7
